Organism: Cereibacter sphaeroides (Rhodobacter sphaeroides)

Member: Chlorophyllide reductase subunit Z, gene bchZ, UniProt P0C0X6, EC 1.3.7.15
  3-deacetyl-3-vinylbacteriochlorophyllide a + 2 oxidized [2Fe-2S]-[ferredoxin] + ADP + phosphate = chlorophyllide a + 2 reduced [2Fe-2S]-[ferredoxin] + ATP + H2O + H(+) [RHEA:37051]
  bacteriochlorophyllide a + 2 oxidized [2Fe-2S]-[ferredoxin] + ADP + phosphate = 3-acetyl-3-devinylchlorophyllide a + 2 reduced [2Fe-2S]-[ferredoxin] + ATP + H2O + H(+) [RHEA:48944]
  3-deacetyl-3-(1-hydroxyethyl)bacteriochlorophyllide a + 2 oxidized [2Fe-2S]-[ferredoxin] + ADP + phosphate = 3-devinyl-3-(1-hydroxyethyl)chlorophyllide a + 2 reduced [2Fe-2S]-[ferredoxin] + ATP + H2O + H(+) [RHEA:48948]

Pathway: bacteriochlorophyll biosynthesis (porphyrin-containing compound metabolism) in Cereibacter sphaeroides (Rhodobacter sphaeroides).
